Serine/threonine-protein kinase H1 (gene PSKH1, UniProt P11801, HMDBP01539, locus 16q22.1); also called PSK-H1, Protein serine kinase H1

Organism: Homo sapiens
Type: enzyme
EC: 2.7.11.1
Location: Cell membrane; Lipid-anchor; Lipid-anchor; Cytoplasm; Cytoplasm; Endoplasmic reticulum membrane; Golgi apparatus; cytoskeleton; Nucleus speckle; centrosome
General function: Involved in protein kinase activity
Specific function: May be a SFC-associated serine kinase (splicing factor compartment-associated serine kinase) with a role in intranuclear SR protein (non-snRNP splicing factors containing a serine/arginine-rich domain) trafficking and pre-mRNA processing
Domains: Pkinase (PF00069)

Associated metabolites
Adenosine triphosphate; ADP

Gene Ontology
Function: protein kinase activity; protein serine/threonine kinase activity; transferase activity, transferring phosphorus-containing groups; binding; catalytic activity; transferase activity; kinase activity; nucleoside binding; atp binding; adenyl ribonucleotide binding; adenyl nucleotide binding; purine nucleoside binding
Process: metabolic process; cellular metabolic process; protein amino acid phosphorylation; phosphorus metabolic process; phosphorylation; phosphate metabolic process

References
PMID 15489334, PMID 17344846, PMID 2948189, PMID 11087665, PMID 12466556, PMID 14644153